STM_v1_0: Lipopolysaccharide Biosynthesis Recycling
Organism: Salmonella enterica subsp. enterica serovar Typhimurium str. LT2
84 reactions and 47 genes.

reaction | equation | compartment | EC | gene rule | PMID
ECAtpp: Enterobacterial common antigen transferase (flippase, cytoplasm to periplasm) | Undecaprenyl-diphospho N-acetylglucosamine-N-acetylmannosaminuronate-N-acetamido-4,6-dideoxy-D-galactose [cytosol] => Undecaprenyl-diphospho N-acetylglucosamine-N-acetylmannosaminuronate-N-acetamido-4,6-dideoxy-D-galactose [periplasm] | several | - | wzxE | -
ECAP3pp: Enterobacterial common antigen polymerase (periplasm) | (enterobacterial common antigen)x3 undecaprenyl-diphosphate + Undecaprenyl-diphospho N-acetylglucosamine-N-acetylmannosaminuronate-N-acetamido-4,6-dideoxy-D-galactose => (enterobacterial common antigen)x4 undecaprenyl-diphosphate + H+ + Undecaprenyl diphosphate | periplasm | - | wecF and wzzE | -
ECA4OALpp: Enterobacterial common antigen (x4) O-antigen ligase (periplasm) | Core oligosaccharide lipid A + (enterobacterial common antigen)x4 undecaprenyl-diphosphate => (enterobacterial common antigen)x4 core oligosaccharide lipid A + H+ + Undecaprenyl diphosphate | periplasm | - | rfaL | -
ECA4COLIPAtex: Enterobacterial common antigen (x4) core oligosaccharide lipid A transport (periplasm to extracellular) | (enterobacterial common antigen)x4 core oligosaccharide lipid A [periplasm] => (enterobacterial common antigen)x4 core oligosaccharide lipid A [extracellular space] | several | - | - | -
ECAP1pp: Enterobacterial common antigen polymerase (periplasm) | 2 Undecaprenyl-diphospho N-acetylglucosamine-N-acetylmannosaminuronate-N-acetamido-4,6-dideoxy-D-galactose => (enterobacterial common antigen)x2 undecaprenyl-diphosphate + H+ + Undecaprenyl diphosphate | periplasm | - | wecF and wzzE | -
ECAP2pp: Enterobacterial common antigen polymerase (periplasm) | (enterobacterial common antigen)x2 undecaprenyl-diphosphate + Undecaprenyl-diphospho N-acetylglucosamine-N-acetylmannosaminuronate-N-acetamido-4,6-dideoxy-D-galactose => (enterobacterial common antigen)x3 undecaprenyl-diphosphate + H+ + Undecaprenyl diphosphate | periplasm | - | wecF and wzzE | -
KDOPS: 3-deoxy -D-manno-octulosonic -acid 8-phosphate synthase | D-Arabinose 5-phosphate + H2O + Phosphoenolpyruvate => 3-Deoxy-D-manno-octulosonate 8-phosphate + Phosphate | cytosol | 2.5.1.55 | kdsA | -
KDOPP: 3-deoxy-manno-octulosonate-8-phosphatase | H2O + 3-Deoxy-D-manno-octulosonate 8-phosphate => 3-Deoxy-D-manno-2-octulosonate + Phosphate | cytosol | 3.1.3.45 | yrbI | -
KDOCT2: 3-deoxy-manno-octulosonate cytidylyltransferase | CTP + 3-Deoxy-D-manno-2-octulosonate => CMP-3-deoxy-D-manno-octulosonate + Diphosphate | cytosol | 2.7.7.38 | kdsB | -
MOAT: 3-deoxy-D-manno-octulosonic acid transferase | CMP-3-deoxy-D-manno-octulosonate + 2,3,2'3'-Tetrakis(beta-hydroxymyristoyl)-D-glucosaminyl-1,6-beta-D-glucosamine 1,4'-bisphosphate => CMP + H+ + KDO-lipid IV(A) | cytosol | 2.4.99.12 | kdtA | -
MOAT2: 3-deoxy-D-manno-octulosonic acid transferase | CMP-3-deoxy-D-manno-octulosonate + KDO-lipid IV(A) => CMP + H+ + KDO(2)-lipid IV(A) | cytosol | 2.4.99.13 | kdtA | -
EDTXS1: Endotoxin Synthesis (lauroyl transferase) | Dodecanoyl-ACP (n-C12:0ACP) + KDO(2)-lipid IV(A) => Acyl carrier protein + KDO(2)-lipid IV(A) with laurate | cytosol | 2.3.1.241 | htrB | -
UAGAAT: UDP-N-acetylglucosamine acyltransferase | (R)-3-Hydroxytetradecanoyl-[acyl-carrier protein] + UDP-N-acetyl-D-glucosamine <=> Acyl carrier protein + UDP-3-O-(3-hydroxytetradecanoyl)-N-acetylglucosamine | cytosol | 2.3.1.129 | acpP and lpxA | -
UHGADA: UDP-3-O-acetylglucosamine deacetylase | H2O + UDP-3-O-(3-hydroxytetradecanoyl)-N-acetylglucosamine => Acetate + UDP-3-O-(3-hydroxytetradecanoyl)-D-glucosamine | cytosol | 3.5.1.108 | lpxC | -
U23GAAT: UDP-3-O-(3-hydroxymyristoyl)glucosamine acyltransferase | (R)-3-Hydroxytetradecanoyl-[acyl-carrier protein] + UDP-3-O-(3-hydroxytetradecanoyl)-D-glucosamine => Acyl carrier protein + H+ + UDP-2,3-bis(3-hydroxytetradecanoyl)glucosamine | cytosol | 2.3.1.191 | lpxD | -
LPADSS: Lipid A disaccaride synthase | 2,3-Bis(3-hydroxytetradecanoyl)-beta-D-glucosaminyl 1-phosphate + UDP-2,3-bis(3-hydroxytetradecanoyl)glucosamine => H+ + Lipid A Disaccharide + UDP | cytosol | 2.4.1.182 | lpxB | -
TDSK: Tetraacyldisaccharide 4'kinase | ATP + Lipid A Disaccharide => ADP + H+ + 2,3,2'3'-Tetrakis(beta-hydroxymyristoyl)-D-glucosaminyl-1,6-beta-D-glucosamine 1,4'-bisphosphate | cytosol | 2.7.1.130 | lpxK | -
USHD: UDP-sugar hydrolase | H2O + UDP-2,3-bis(3-hydroxytetradecanoyl)glucosamine => 2 H+ + 2,3-Bis(3-hydroxytetradecanoyl)-beta-D-glucosaminyl 1-phosphate + UMP | cytosol | 3.6.1.54 | lpxH | -
EDTXS2: Endotoxin Synthesis (myristoyl transferase) | KDO(2)-lipid IV(A) with laurate + Myristoyl-ACP (n-C14:0ACP) => Acyl carrier protein + KDO(2)-lipid (A) | cytosol | 2.3.1.243 | msbB | -
HEPT1: Heptosyltransferase I (LPS core synthesis) | ADP-L-glycero-D-manno-heptose + KDO(2)-lipid (A) => ADP + H+ + Heptosyl-kdo2-lipidA | cytosol | 2.4 | rfaC | -
HEPT2: Heptosyltransferase II (LPS core synthesis) | ADP-L-glycero-D-manno-heptose + Heptosyl-kdo2-lipidA => ADP + H+ + Heptosyl-heptosyl-kdo2-lipidA | cytosol | 2 | rfaF | -
HEPK1: LPS heptose kinase I (LPS core synthesis) | ATP + Heptosyl-heptosyl-kdo2-lipidA => ADP + H+ + Phospho-heptosyl-heptosyl-kdo2-lipidA | cytosol | - | rfaP | -
HEPT3: Heptosyltransferase III (LPS core synthesis) | ADP-L-glycero-D-manno-heptose + Phospho-heptosyl-heptosyl-kdo2-lipidA => ADP + H+ + Heptosyl-phospho-heptosyl-heptosyl-kdo2-lipidA | cytosol | - | rfaQ | -
HEPK2: LPS heptose kinase II (LPS core synthesis) | ATP + Heptosyl-phospho-heptosyl-heptosyl-kdo2-lipidA => ADP + H+ + Phospho-heptosyl-phospho-heptosyl-heptosyl-kdo2-lipidA | cytosol | - | rfaY | -
MOAT3C: 3-deoxy-D-manno-octulosonic acid transferase III (LPS core biosynthesis) | CMP-3-deoxy-D-manno-octulosonate + Phospho-heptosyl-phospho-heptosyl-heptosyl-kdo2-lipidA => CMP + H+ + Kdo-phospho-heptosyl-phospho-heptosyl-heptosyl-kdo2-lipidA | cytosol | - | rfaZ | -
RHAT1: Rhamnosyltransferase I (LPS core biosynthesis) | DTDP-L-rhamnose + Kdo-phospho-heptosyl-phospho-heptosyl-heptosyl-kdo2-lipidA => DTDP + H+ + Inner core oligosaccharide lipid A (E coli) | cytosol | - | yibR | -
GLCTR1: Glucosyltransferase I (LPS core synthesis) | Inner core oligosaccharide lipid A (E coli) + UDPglucose => Glucosyl-inner core oligosaccharide lipid A + H+ + UDP | cytosol | - | rfaG | -
GALT1: Galactosyltransferase I (LPS core synthesis) | Glucosyl-inner core oligosaccharide lipid A + UDPglucose => Galactosyl-glucosyl-inner core oligosaccharide lipid A + H+ + UDP | cytosol | - | rfaB | -
GLCTR2: Glucosyltransferase II (LPS core synthesis) | Galactosyl-glucosyl-inner core oligosaccharide lipid A + UDPglucose => Glucosyl-galactosyl-glucosyl-inner core oligosaccharide lipid A + H+ + UDP | cytosol | - | rfaI | -
GLCTR3: Glucosyltransferase III (LPS core synthesis) | Glucosyl-galactosyl-glucosyl-inner core oligosaccharide lipid A + UDPglucose => Glucosyl-glucosyl-galactosyl-glucosyl-inner core oligosaccharide lipid A + H+ + UDP | cytosol | - | rfaJ | -
HEPT4: Heptosyltransferase IV (LPS core synthesis) | ADP-L-glycero-D-manno-heptose + Glucosyl-glucosyl-galactosyl-glucosyl-inner core oligosaccharide lipid A => ADP + Core oligosaccharide lipid A + H+ | cytosol | 2.4.1.56 | rfaK | -
COLIPAabcpp: Core oligosaccharide lipid A transport via ABC system (periplasm) | ATP [cytosol] + Core oligosaccharide lipid A [cytosol] + H2O [cytosol] => ADP [cytosol] + Core oligosaccharide lipid A [periplasm] + H+ [cytosol] + Phosphate [cytosol] | several | - | msbA | -
COLIPAtex: Core oligosaccharide lipid A transport via vector (periplasm to extracellular) | Core oligosaccharide lipid A [periplasm] => Core oligosaccharide lipid A [extracellular space] | several | - | - | -
LIPAHT2ex: Core oligosaccharide lipid A:hexadecanoate transferase (n-C16:0) (extracellular membrane) | Core oligosaccharide lipid A + H+ + Hexadecanoate (n-C16:0) => H2O + Hepta-acylated core oligosaccharide lipid A (E. coli) | extracellular space | - | pagP | -
LA4NTpp: 4-amino-4-deoxy-L-arabinotransferase (LPS lipid A modification, periplasmic face of membrane)) | Core oligosaccharide lipid A + Undecaprenyl phosphate-4-amino-4-deoxy-L-arabinose => 4-Amino-4-deoxy-L-arabinose modified core oligosaccharide lipid A + Undecaprenyl phosphate | periplasm | - | pqaB | -
ACOLIPAtex: Arabinose modified core oligosaccharide lipid A transport via vector (periplasm to extracellular) | 4-Amino-4-deoxy-L-arabinose modified core oligosaccharide lipid A [periplasm] => 4-Amino-4-deoxy-L-arabinose modified core oligosaccharide lipid A [extracellular space] | several | - | - | -
UDCPPtppi: Undecaprenyl phosphate transport (cytoplasm to periplasm) | Undecaprenyl phosphate [periplasm] => Undecaprenyl phosphate [cytosol] | several | - | - | -
UPLA4FNT: Undecaprenyl phosphate-L-Ara4FN transferase | Undecaprenyl phosphate + Uridine 5''-diphospho-{beta}-4-deoxy-4-formamido-L-arabinose => Undecaprenyl phosphate-4-amino-4-formyl-L-arabinose + UDP | cytosol | - | pmrF | -
UPLA4FNF: Undecaprenyl phosphate-L-Ara4FN formylase | H2O + Undecaprenyl phosphate-4-amino-4-formyl-L-arabinose => Formate + Undecaprenyl phosphate-4-amino-4-deoxy-L-arabinose | cytosol | - | - | -
ULA4Ntppi: Transport (cytoplasm to periplasm) | Undecaprenyl phosphate-4-amino-4-deoxy-L-arabinose [cytosol] => Undecaprenyl phosphate-4-amino-4-deoxy-L-arabinose [periplasm] | several | - | - | -
OGLT: Galactosyltransferase LPS O antigen biosynthesis | Undecaprenyl phosphate + UDPgalactose => Undecaprenyl-diphosphate-galactose + UMP | cytosol | - | rfbP | -
ORLT: Rhamnosyl transferase LPS O antigen biosynthesis | DTDP-L-rhamnose + Undecaprenyl-diphosphate-galactose => DTDP + H+ + Undecaprenyl-diphosphate-galactose-rhamnose | cytosol | - | rfbN | -
OMLT: Mannosyl transferase LPS O antigen biosynthesis | GDP-D-mannose + Undecaprenyl-diphosphate-galactose-rhamnose => GDP + H+ + Undecaprenyl-diphosphate-galactose-rhamnose-mannose | cytosol | - | rfbU | -
OALT: Abequosyl transferase LPS O antigen biosynthesis | CDP-abequose + Undecaprenyl-diphosphate-galactose-rhamnose-mannose => CDP + H+ + Undecaprenyl-diphosphate-galactose-rhamnose-mannose-abequose | cytosol | - | rfbV | -
udcdpgalrmnmanabetpp: Undecaprenyl diphosphate galactose rhamnose mannose abequose flippase cytoplasm to periplasm | Undecaprenyl-diphosphate-galactose-rhamnose-mannose-abequose [cytosol] => Undecaprenyl-diphosphate-galactose-rhamnose-mannose-abequose [periplasm] | several | - | rfbX | -
OAP19pp: O antigen polymerase 19 periplasm | Undecaprenyl-diphosphate-O-antigene-19x + Undecaprenyl-diphosphate-galactose-rhamnose-mannose-abequose => H+ + Undecaprenyl-diphosphate-O-antigene-20x + Undecaprenyl diphosphate | periplasm | - | rfc | -
udcdp20OagLpp: O antigen x20 ligase periplasm | Core oligosaccharide lipid A + Undecaprenyl-diphosphate-O-antigene-20x => O-antigen-x20-core-oligosaccharide-lipid-A + H+ + Undecaprenyl diphosphate | periplasm | - | rfaL | -
colipa20Oagtex: O antigen x20 core oligosaccharide lipid A transport periplasm to extracellular | O-antigen-x20-core-oligosaccharide-lipid-A [periplasm] => O-antigen-x20-core-oligosaccharide-lipid-A [extracellular space] | several | - | - | -
OAP1pp: O antigen polymerase 1 periplasm | 2 Undecaprenyl-diphosphate-galactose-rhamnose-mannose-abequose => H+ + Undecaprenyl-diphosphate-O-antigene-2x + Undecaprenyl diphosphate | periplasm | - | rfc | -
OAP2pp: O antigen polymerase 2 periplasm | Undecaprenyl-diphosphate-O-antigene-2x + Undecaprenyl-diphosphate-galactose-rhamnose-mannose-abequose => H+ + Undecaprenyl-diphosphate-O-antigene-3x + Undecaprenyl diphosphate | periplasm | - | rfc | -
OAP3pp: O antigen polymerase 3 periplasm | Undecaprenyl-diphosphate-O-antigene-3x + Undecaprenyl-diphosphate-galactose-rhamnose-mannose-abequose => H+ + Undecaprenyl-diphosphate-O-antigene-4x + Undecaprenyl diphosphate | periplasm | - | rfc | -
OAP4pp: O antigen polymerase 4 periplasm | Undecaprenyl-diphosphate-O-antigene-4x + Undecaprenyl-diphosphate-galactose-rhamnose-mannose-abequose => H+ + Undecaprenyl-diphosphate-O-antigene-5x + Undecaprenyl diphosphate | periplasm | - | rfc | -
OAP5pp: O antigen polymerase 5 periplasm | Undecaprenyl-diphosphate-O-antigene-5x + Undecaprenyl-diphosphate-galactose-rhamnose-mannose-abequose => H+ + Undecaprenyl-diphosphate-O-antigene-6x + Undecaprenyl diphosphate | periplasm | - | rfc | -
OAP6pp: O antigen polymerase 6 periplasm | Undecaprenyl-diphosphate-O-antigene-6x + Undecaprenyl-diphosphate-galactose-rhamnose-mannose-abequose => H+ + Undecaprenyl-diphosphate-O-antigene-7x + Undecaprenyl diphosphate | periplasm | - | rfc | -
OAP7pp: O antigen polymerase 7 periplasm | Undecaprenyl-diphosphate-O-antigene-7x + Undecaprenyl-diphosphate-galactose-rhamnose-mannose-abequose => H+ + Undecaprenyl-diphosphate-O-antigene-8x + Undecaprenyl diphosphate | periplasm | - | rfc | -
OAP8pp: O antigen polymerase 8 periplasm | Undecaprenyl-diphosphate-O-antigene-8x + Undecaprenyl-diphosphate-galactose-rhamnose-mannose-abequose => H+ + Undecaprenyl-diphosphate-O-antigene-9x + Undecaprenyl diphosphate | periplasm | - | rfc | -
OAP9pp: O antigen polymerase 9 periplasm | Undecaprenyl-diphosphate-O-antigene-9x + Undecaprenyl-diphosphate-galactose-rhamnose-mannose-abequose => H+ + Undecaprenyl-diphosphate-O-antigene-10x + Undecaprenyl diphosphate | periplasm | - | rfc | -
OAP10pp: O antigen polymerase 10 periplasm | Undecaprenyl-diphosphate-O-antigene-10x + Undecaprenyl-diphosphate-galactose-rhamnose-mannose-abequose => H+ + Undecaprenyl-diphosphate-O-antigene-11x + Undecaprenyl diphosphate | periplasm | - | rfc | -
OAP11pp: O antigen polymerase 11 periplasm | Undecaprenyl-diphosphate-O-antigene-11x + Undecaprenyl-diphosphate-galactose-rhamnose-mannose-abequose => H+ + Undecaprenyl-diphosphate-O-antigene-12x + Undecaprenyl diphosphate | periplasm | - | rfc | -
OAP12pp: O antigen polymerase 12 periplasm | Undecaprenyl-diphosphate-O-antigene-12x + Undecaprenyl-diphosphate-galactose-rhamnose-mannose-abequose => H+ + Undecaprenyl-diphosphate-O-antigene-13x + Undecaprenyl diphosphate | periplasm | - | rfc | -
OAP13pp: O antigen polymerase 13 periplasm | Undecaprenyl-diphosphate-O-antigene-13x + Undecaprenyl-diphosphate-galactose-rhamnose-mannose-abequose => H+ + Undecaprenyl-diphosphate-O-antigene-14x + Undecaprenyl diphosphate | periplasm | - | rfc | -
OAP14pp: O antigen polymerase 14 periplasm | Undecaprenyl-diphosphate-O-antigene-14x + Undecaprenyl-diphosphate-galactose-rhamnose-mannose-abequose => H+ + Undecaprenyl-diphosphate-O-antigene-15x + Undecaprenyl diphosphate | periplasm | - | rfc | -
OAP15pp: O antigen polymerase 15 periplasm | Undecaprenyl-diphosphate-O-antigene-15x + Undecaprenyl-diphosphate-galactose-rhamnose-mannose-abequose => H+ + Undecaprenyl-diphosphate-O-antigene-16x + Undecaprenyl diphosphate | periplasm | - | rfc | -
OAP16pp: O antigen polymerase 16 periplasm | Undecaprenyl-diphosphate-O-antigene-16x + Undecaprenyl-diphosphate-galactose-rhamnose-mannose-abequose => H+ + Undecaprenyl-diphosphate-O-antigene-17x + Undecaprenyl diphosphate | periplasm | - | rfc | -
OAP17pp: O antigen polymerase 17 periplasm | Undecaprenyl-diphosphate-O-antigene-17x + Undecaprenyl-diphosphate-galactose-rhamnose-mannose-abequose => H+ + Undecaprenyl-diphosphate-O-antigene-18x + Undecaprenyl diphosphate | periplasm | - | rfc | -
OAP18pp: O antigen polymerase 18 periplasm | Undecaprenyl-diphosphate-O-antigene-18x + Undecaprenyl-diphosphate-galactose-rhamnose-mannose-abequose => H+ + Undecaprenyl-diphosphate-O-antigene-19x + Undecaprenyl diphosphate | periplasm | - | rfc | -
LIPAabcpp: Lipid A transport via ABC system (periplasm) | ATP [cytosol] + H2O [cytosol] + KDO(2)-lipid (A) [cytosol] => ADP [cytosol] + H+ [cytosol] + KDO(2)-lipid (A) [periplasm] + Phosphate [cytosol] | several | - | msbA | -
LIPAtex: Lipid A transport via vector (periplasm to extracellular) | KDO(2)-lipid (A) [periplasm] => KDO(2)-lipid (A) [extracellular space] | several | - | - | -
LIPAHTex: Lipid A:hexadecanoate transferase (n-C16:0) (extracellular membrane) | H+ + Hexadecanoate (n-C16:0) + KDO(2)-lipid (A) => H2O + Hepta-acylated KDO(2)-lipid (A) | extracellular space | - | pagP | -
PETNT161pp: Phosphoethanolamine transferase (c-C16:1) | KDO(2)-lipid (A) + Phosphatidylethanolamine (dihexadec-9enoyl, n-C16:1) => 1,2-Diacyl-sn-glycerol (dihexadec-9-enoyl, n-C16:1) + Phosphoethanolamine KDO(2)-lipid (A) | periplasm | - | yhjW | -
ENLIPAtex: Phosphoethanolamine lipid A transport via vector (periplasm to extracellular) | Phosphoethanolamine KDO(2)-lipid (A) [periplasm] => Phosphoethanolamine KDO(2)-lipid (A) [extracellular space] | several | - | - | -
PETNT181pp: Phosphoethanolamine transferase (c-C16:1) | KDO(2)-lipid (A) + Phosphatidylethanolamine (dioctadec-11-enoyl, n-C18:1) => 1,2-Diacyl-sn-glycerol (dioctadec-11-enoyl, n-C18:1) + Phosphoethanolamine KDO(2)-lipid (A) | periplasm | - | yhjW | -
EDTXS3: Endotoxin Synthesis (palmitoleoyl ACP) | Cis-hexadec-9-enoyl-[acyl-carrier protein] (n-C16:1) + KDO(2)-lipid IV(A) => Acyl carrier protein + KDO(2)-lipid IV(A) with palmitoleoyl | cytosol | - | ddg | -
EDTXS4: Endotoxin Synthesis (myristoyl transferase) | KDO(2)-lipid IV(A) with palmitoleoyl + Myristoyl-ACP (n-C14:0ACP) => Acyl carrier protein + Cold adapted KDO(2)-lipid (A) | cytosol | - | msbB | -
LIPACabcpp: Lipid (cold) A transport via ABC system (periplasm) | ATP [cytosol] + H2O [cytosol] + Cold adapted KDO(2)-lipid (A) [cytosol] => ADP [cytosol] + H+ [cytosol] + Cold adapted KDO(2)-lipid (A) [periplasm] + Phosphate [cytosol] | several | - | msbA | -
CLIPAtex: Cold lipid A transport via vector (periplasm to extracellular) | Cold adapted KDO(2)-lipid (A) [periplasm] => Cold adapted KDO(2)-lipid (A) [extracellular space] | several | - | - | -
S7PI: Sedoheptulose 7-phosphate isomerase | Sedoheptulose 7-phosphate => D-Glycero-D-manno-heptose 7-phosphate | cytosol | 5.3.1.28 | ghmA | -
GMHEPK: D-glycero-D-manno-heptose 7-phosphate kinase | ATP + D-Glycero-D-manno-heptose 7-phosphate => ADP + D-Glycero-D-manno-heptose 1,7-bisphosphate + H+ | cytosol | - | rfaE | -
GMHEPPA: D-glycero-D-manno-heptose 1,7-bisphosphate phosphatase | D-Glycero-D-manno-heptose 1,7-bisphosphate + H2O => D-Glycero-D-manno-heptose 1-phosphate + Phosphate | cytosol | - | yaeD | -
GMHEPAT: D-glycero-D-manno-hepose 1-phosphate adenyltransferase | ATP + D-Glycero-D-manno-heptose 1-phosphate + H+ => ADP-D-glycero-D-manno-heptose + Diphosphate | cytosol | 2.7.7.70 | rfaE | -
AGMHE: ADP-D-glycero-D-manno-heptose epimerase | ADP-D-glycero-D-manno-heptose => ADP-L-glycero-D-manno-heptose | cytosol | 5.1.3.20 | rfaD | -
UDPGDC: UDP-glucuronate C-4'' decarboxylase | Nicotinamide adenine dinucleotide + UDP-D-glucuronate => CO2 + Nicotinamide adenine dinucleotide - reduced + UDP-4-keto-pyranose | cytosol | 1.1.1.305 | yfbG | -
UDPKAAT: UDP-4''-ketopentose:UDP-4-amino-4-deoxy-L-arabinose aminotransferase | L-Glutamate + UDP-4-keto-pyranose <=> 2-Oxoglutarate + Uridine 5''-diphospho-{beta}-4-deoxy-4-amino-L-arabinose | cytosol | 2.6.1.87 | yfbE | -
ULA4NFT: UDP-L-Ara4N formyltransferase | 10-Formyltetrahydrofolate + Uridine 5''-diphospho-{beta}-4-deoxy-4-amino-L-arabinose => H+ + 5,6,7,8-Tetrahydrofolate + Uridine 5''-diphospho-{beta}-4-deoxy-4-formamido-L-arabinose | cytosol | 2.1.2.13 | yfbG | -

Genes: rfaD, msbA, wecF, wzzE, wzxE, rfaL, htrB, msbB, ddg, rfaB, rfaG, rfaI, rfaJ, rfaE, yaeD, rfaP, rfaY, rfaC, rfaF, rfaQ, rfaK, kdsB, yrbI, kdsA, pqaB, lpxB, kdtA, rfaZ, yhjW, yibR, ghmA, lpxD, acpP, lpxA, yfbG, yfbE, lpxC, lpxH, pmrF, rfbX, rfbP, rfbN, rfbU, rfc, rfbV, pagP, lpxK